Pathway: adenosylcobalamin biosynthesis
Organism: Clostridium botulinum (strain Okra / Type B1)

Class: Cofactor biosynthesis

Member: Cobyric acid synthase, gene cobQ (CLD_3646), UniProt B1IHC4
  Function: Catalyzes amidations at positions B, D, E, and G on adenosylcobyrinic A,C-diamide. NH(2) groups are provided by glutamine, and one molecule of ATP is hydrogenolyzed for each amidation.
  Evidence for the pathway: by sequence model

Sub-pathway: cob(II)yrinate a,c-diamide from sirohydrochlorin (anaerobic route)
Step 6 of 10: Cobalt-precorrin-5B C(1)-methyltransferase, gene cbiD (CLD_3625), UniProt B1IHE5, EC 2.1.1.195
  Co-precorrin-5B + S-adenosyl-L-methionine = Co-precorrin-6A + S-adenosyl-L-homocysteine [RHEA:26285]
  Evidence for the pathway: by sequence model

Sub-pathway: adenosylcobalamin from cob(II)yrinate a,c-diamide
Step 7 of 7: Adenosylcobinamide-GDP ribazoletransferase, gene cobS (CLD_3751), UniProt B1IGK6, EC 2.7.8.26
  alpha-ribazole + adenosylcob(III)inamide-GDP = adenosylcob(III)alamin + GMP + H(+) [RHEA:16049]
  alpha-ribazole 5'-phosphate + adenosylcob(III)inamide-GDP = adenosylcob(III)alamin 5'-phosphate + GMP + H(+) [RHEA:23560]
  Cofactors: Mg(2+)
  Location: Cell membrane; Multi-pass membrane protein
  Function: Joins adenosylcobinamide-GDP and alpha-ribazole to generate adenosylcobalamin (Ado-cobalamin). Also synthesizes adenosylcobalamin 5'-phosphate from adenosylcobinamide-GDP and alpha-ribazole 5'-phosphate.
  Evidence for the pathway: by sequence model
